MNXR96481: Carbamate deaminase

Reaction: CO2 (MNXM13) + NH4(+) (MNXM729302) = 2 H(+) (MNXM1) + carbamate (MNXM742)
Mass and charge balanced.
EC numbers: 3.5.1.110 (ureidoacrylate amidohydrolase); 4.2.1.104 (cyanase)

The same reaction in each source database:
- BiGG CBMD (Carbamate deaminase): CO2 CO2 + Ammonium = Carbamate + 2 H+
- KEGG R07316: Carbamate <=> Ammonia + CO2
- MetaCyc RXN0-5222 (cyanase; carbamate hydro-lyase; cyanate C-N-lyase; cyanate aminohydrolase; cyanate hydratase; cyanate hydrolase; cyanate lyase): carbamate + 2 H+ => CO2 + ammonium
- Rhea 15649: carbamate + 2 H(+) = NH4(+) + CO2
- ModelSEED rxn05064 (carbamate hydro-lyase; R07316; cyanase; cyanate C-N-lyase; cyanate aminohydrolase; cyanate hydratase; cyanate hydrolase; cyanate lyase): 2 H+ + Carbamate = CO2 + NH3
- ModelSEED rxn45365 (cyanate C-N-lyase): 2 H+ + Carbamate = CO2 + NH4+
- VMH CBMTHL2: 2 h + Carbamate => Ammonium + Carbon dioxide
